Pathway: molybdopterin biosynthesis
Organism: Bacillus pumilus (strain SAFR-032)

Class: Cofactor biosynthesis

Member: Cyclic pyranopterin monophosphate synthase, gene moaC (BPUM_0527), UniProt A8FAF5, EC 4.6.1.17
  (8S)-3',8-cyclo-7,8-dihydroguanosine 5'-triphosphate = cyclic pyranopterin phosphate + diphosphate [RHEA:49580]
  Evidence for the pathway: by sequence model
